MNXR166461: 6,7-dimethyl-8-ribityllumazine synthase

Reaction: 6,7-dimethyl-8-(1-D-ribityl)lumazine (MNXM1364402) + H(+) (MNXM1) + phosphate (MNXM9) + 2 H2O (WATER) = 5-amino-6-(D-ribitylamino)uracil (MNXM1371813) + (2S)-2-hydroxy-3-oxobutyl phosphate (MNXM2887)
Mass and charge balanced.
EC numbers: 2.5.1.78 (6,7-dimethyl-8-ribityllumazine synthase)

The same reaction in each source database:
- Rhea 26152: (2S)-2-hydroxy-3-oxobutyl phosphate + 5-amino-6-(D-ribitylamino)uracil = 6,7-dimethyl-8-(1-D-ribityl)lumazine + phosphate + 2 H2O + H(+)
